MNXR162726: Spontaneous conversion of glucuronide to lactone form of simvastatin

Reaction: D-glucuronate + H(+) + simvastatin = Simvastatin-acyl-glucuronide
Mass and charge balanced.
Compounds:
- D-glucuronate (MNXM1105765; chebi:58720), C6H9O7, charge -1, SMILES O=C([O-])[C@H]1OC(O)[C@H](O)[C@@H](O)[C@@H]1O
- H(+) (MNXM1; mnx:PROTON), H, charge 1, SMILES [H+]
- simvastatin (MNXM21753; chebi:9150), C25H38O5, charge 0, SMILES CCC(C)(C)C(=O)O[C@H]1C[C@@H](C)C=C2C=C[C@H](C)[C@H](CC[C@@H]3C[C@@H](O)CC(=O)O3)[C@H]21
- Simvastatin-acyl-glucuronide (MNXM744884; biggM:simvgluc), C31H48O12, charge 0, SMILES CCC(C)(C)C(=O)OC1CC(C)C=C2C=CC(C)C(CCC(O)CC(O)CC(=O)OC3OC(C(=O)O)C(O)C(O)C3O)C21

The same reaction in each source database:
- BiGG SMVGLUCLAChep (Spontaneous conversion of glucuronide to lactone form of simvastatin): D-Glucuronate + Simvastatin lactone form = Simvastatin-acyl-glucuronide
- VMH SMVGLUCLAChep: simvastatin-acyl-glucuronide => D-glucuronate + simvastatin lactone form
